aconitate hydratase

Organism: Escherichia coli K-12

Reactions catalysed:
Water + cis-Aconitic acid <=> Isocitric acid
Water + cis-Aconitic acid <=> Citric acid

Subunits:
Aconitate hydratase 2 (acnB, UniProt P36683), EC 4.2.1.3; 4.2.1.99. Involved in metabolic process. Citrate = isocitrate.
Uncharacterized protein ybhJ (ybhJ, UniProt P75764). Involved in metabolic process. Unknown Function.
Aconitate hydratase 1 (acnA, UniProt P25516), EC 4.2.1.3. Involved in metabolic process. May have an iron-responsive regulatory function.